Compound: Precorrin 6Y
KEGG compound C06319
Also called: Precorrin 6B

Properties:
Formula: C44H56N4O16
Exact mass: 896.3691
Mol weight: 896.93

Reactions:
2 S-Adenosyl-L-methionine + Precorrin 6Y <=> 2 S-Adenosyl-L-homocysteine + Precorrin 8X + CO2 (R05149, EC 2.1.1.132)
Precorrin 6Y + NADP+ <=> Precorrin 6X + NADPH + H+ (R05150, EC 1.3.1.54)

Pathways:
Porphyrin metabolism (map00860)
Metabolic pathways (map01100)
Biosynthesis of cofactors (map01240)

Modules:
Cobalamin biosynthesis, aerobic, uroporphyrinogen III => precorrin 2 => cobyrinate a,c-diamide (M00925)

Cross-references:
PubChem: 8555
ChEBI: 27858
J-GLOBAL: J2.760.995C
